TF: pathway-derived functional interactions
Reactome functional interaction network. Organism: Homo sapiens.

TF acts on and is acted on by [activation, catalysis, same complex, shared input] FAM20C.
TF is acted on by [activation, same complex, shared input] SYNJ1.
TF is acted on by [activation] FAM20A.
TF is acted on by [expression control] CEBPA, CREB1, HIF1A, NFIC.
TF is functionally linked, without direction, to [same complex, shared input] AAK1, ACTR2, ACTR3, AMPH, ARPC1A, ARPC2, ARPC3, ARPC4, ARPC5, BIN1, CLTA, CLTB, CLTC, CLTCL1, CTTN, DNAJC6, DNM2, EPS15, FCHO1, FCHO2, FNBP1, FNBP1L, GAK, GAPVD1, HIP1, HIP1R, HSPA8, ITSN1, NECAP1, OCRL, PACSIN2, PIK3C2A, RAB5A, REPS1, SGIP1, SH3GL2, SNX9, SYNJ2, TFR2, TFRC, TRIP10, WASL.
TF is inhibited by (-) [inhibition, same complex, shared input] AP2A1, AP2A2, AP2B1, AP2M1, AP2S1.